Pentalenolactone D (cpd31082) in ModelSEED biochemistry

formula C15H19O4, charge -1, mass 264.1362; SMILES C[C@@H]1C(=O)OC[C@H]2C(C(=O)[O-])=C[C@@H]3CC(C)(C)C[C@]312; InChIKey MRLXXQBBRNRWDA-LIEMUPCESA-M

KEGG C20399

Formed in:
- NADPH + O2 + H+ + 1-Deoxy-11-oxopentalenate => H2O + NADP + Pentalenolactone D (rxn40043, EC 1.14.13.170)
Consumed in:
- O2 + 2-Oxoglutarate + Pentalenolactone D => H2O + CO2 + Succinate + Pentalenolactone E (rxn40034, EC 1.14.11.36)
- 2 O2 + 2 2-Oxoglutarate + Pentalenolactone D => H2O + 2 CO2 + 2 Succinate + Pentalenolactone F (rxn40036)